Organism: Yersinia pseudotuberculosis serotype I (strain IP32953)

Sub-pathway: CO(2) and NH(3) from urea (urease route)
Step 1 of 1: Urease subunit gamma, gene ureA (YPTB2944), UniProt P69995, EC 3.5.1.5
  urea + 2 H2O + H(+) = hydrogencarbonate + 2 NH4(+) [RHEA:20557]
  Location: Cytoplasm
  Evidence for the pathway: by sequence model
Step 1 of 1: Urease subunit beta, gene ureB (YPTB2943), UniProt P69991, EC 3.5.1.5
  urea + 2 H2O + H(+) = hydrogencarbonate + 2 NH4(+) [RHEA:20557]
  Location: Cytoplasm
  Evidence for the pathway: by sequence model
Step 1 of 1: Urease subunit alpha, gene ureC (YPTB2942), UniProt P52313, EC 3.5.1.5
  urea + 2 H2O + H(+) = hydrogencarbonate + 2 NH4(+) [RHEA:20557]
  Cofactors: Ni cation
  Location: Cytoplasm
  Evidence for the pathway: by sequence model

Pathway: urea degradation (nitrogen metabolism) in Yersinia pseudotuberculosis serotype I (strain IP32953).
